Pathway figure: Interactions of circRNAs with methylation: An important aspect of circRNA biogenesis and function
Paper: Interactions of circRNAs with methylation: An important aspect of circRNA biogenesis and function. Chunlei Zhang, et al. Mol Med Rep. 2022 May;25(5):169. PMC8971914, F1
Automatic matches of the figure's words to Homo sapiens gene names (unchecked): METTL3, YTHDF1, YTHDF2, FTO, YTHDC1, ZNF609, YTHDF3, EIF4G2, NXF1

Caption: Effects of methylation on circRNA biogenesis, transport, stability, translation and degradation. (A) METTL3 or YTHDC1 affect circRNA generation by regulating m6A modification. (B) m6A modification regulates circNSUN2 export to the cytoplasm. (C) m6A modification improves circRNA-SORE stability. (D) YTHDF3 and eIF4G2 physically interact with endogenous circ-ZNF609 and can affect circ-ZNF609 translation levels. (E) m6A modification is involved in circRNA degradation via the YTHDF2/HRSP12/RNase P/MRP complex signaling pathway. Gray arrows represent downregulation. circRNA, circular RNA; METTL3, methyltransferase-like 3; YTHDC, YTH domain containing; m6A, N6-methyladenosine; NSUN2, NOP2/Sun RNA methyltransferase 2; YTHDF, YTH domain-containing family protein; eIF4G2, eukaryotic translation initiation factor 4-γ2; ZNF609, zinc finger protein 609; HRSP12, heat-responsive protein 12; MRP, mitochondrial RNA processing enzyme; miRNA, microRNA; FTO, fat mass and obesity-associated protein.
